Non-specific lipid-transfer protein (gene SCP2, UniProt P22307, HMDBP00440, locus 1p32); also called NSL-TP, Propanoyl-CoA C-acyltransferase, SCP-2, SCP-X, SCP-chi, SCPX, Sterol carrier protein 2, Sterol carrier protein X

Organism: Homo sapiens
Type: enzyme
EC: 2.3.1.155, 2.3.1.176, 2.3.1.16
Location: Isoform SCP2:Mitochondrion (Probable)
General function: Involved in oxidoreductase activity
Specific function: Mediates in vitro the transfer of all common phospholipids, cholesterol and gangliosides between membranes. May play a role in regulating steroidogenesis.
Domains: Thiolase_C (PF02803), Thiolase_N (PF00108), SCP2 (PF02036)

Reactions
3-alpha,7-alpha,12-alpha-trihydroxy-5-beta-cholanoyl-CoA+Propionyl-CoA = Coenzyme A+3-alpha,7-alpha,12-alpha-trihydroxy-24-oxo-5-beta-cholestanoyl-CoA (experimental data)
reaction R03719 (experimental data)
reaction R04811 (experimental data)

Associated metabolites
7-Dehydrocholesterol (PMID 7121212); Propionyl-CoA; Coenzyme A; Choloyl-CoA; 3a,7a,12a-Trihydroxy-5b-24-oxocholestanoyl-CoA; Chenodeoxycholoyl-CoA; 3a,7a-Dihydroxy-5b-24-oxocholestanoyl-CoA; Bile acid

Pathways
27-Hydroxylase Deficiency (SMP00720); Cerebrotendinous Xanthomatosis (CTX) (SMP00315); Congenital Bile Acid Synthesis Defect Type II (SMP00314); Congenital Bile Acid Synthesis Defect Type III (SMP00318); Familial Hypercholanemia (FHCA) (SMP00317); Peroxisome (map04146); PPAR signaling pathway (map03320); Primary bile acid biosynthesis (map00120); Primary bile acid biosynthesis (map00120); Zellweger Syndrome (SMP00316)

Gene Ontology
Biological process: bile acid biosynthetic process; alpha-linolenic acid metabolic process; fatty acid beta-oxidation using acyl-CoA oxidase; lipid transport; progesterone biosynthetic process; inositol trisphosphate biosynthetic process; lipid hydroperoxide transport; peroxisome organization; positive regulation of intracellular cholesterol transport; positive regulation of steroid metabolic process; protein localization to plasma membrane
Cellular component: cytoplasm; mitochondrion; nucleus; peroxisomal matrix; protein complex
Function: binding; catalytic activity; transferase activity; transferase activity, transferring acyl groups; transferase activity, transferring acyl groups other than amino-acyl groups; oxidoreductase activity; lipid binding; steroid binding; sterol binding
Molecular function: cholesterol binding; sterol binding; transferase activity, transferring acyl groups other than amino-acyl groups; long-chain fatty acyl-CoA binding; oleic acid binding; phosphatidylinositol transporter activity; propanoyl-CoA C-acyltransferase activity
Process: metabolic process

References
PMID 15489334, PMID 16710414, PMID 19608861, PMID 18083107, PMID 16959974, PMID 7698762, PMID 1718316, PMID 1703300, PMID 1483685, PMID 8300590, PMID 8243660, PMID 17157249